Pathway figure: Mitochondrial-Derived Reactive Oxygen Species Play a Vital Role in the Salicylic Acid Signaling Pathway in Arabidopsis thaliana
Paper: Mitochondrial-Derived Reactive Oxygen Species Play a Vital Role in the Salicylic Acid Signaling Pathway in Arabidopsis thaliana . Shengjun Nie, et al. PLoS One. 2015;10(3):e0119853. PMC4374720, F11

Caption: SA blocks electron flow, and inhibits the function of mtETC components such as CYT pathway, resulting in increased mtROS. On one hand, mtROS causes mitochondrial dysfunction associated with morphology transition and depolarization of membrane potential. On the other, the expression of the unique alternative components of mtETC (AOX) appears to increase in response to discruptions in respiratory homeostasis, and further, AOX contributes to defense response to invading pathogens in whole plants.
